Efavirenz, emtricitabine and tenofovir disoproxil
KEGG drug D10851
Also called: Atripla (TN)

Properties:
- Component: Efavirenz, Emtricitabine, Tenofovir disoproxil fumarate

Efficacy:
- Antiviral

Diseases:
- HIV-1 infection

Targets:
- HIV-1 reverse transcriptase

Pathways of the targets:
- Viral genome structure (ko03230)
- Viral replication (ko03240)
- Viral life cycle - HIV-1 (ko03250)

Class:
- Antiviral
- DG03107  Anti-HIV agent

Classification:
- Anatomical Therapeutic Chemical (ATC) classification > J ANTIINFECTIVES FOR SYSTEMIC USE > J05 ANTIVIRALS FOR SYSTEMIC USE > J05A DIRECT ACTING ANTIVIRALS > J05AR Antivirals for treatment of HIV infections, combinations > J05AR06 Emtricitabine, tenofovir disoproxil and efavirenz
- USP drug classification > Antivirals > Anti-HIV Combinations > Efavirenz/ Emtricitabine/ Tenofovir Disoproxil Fumarate
- Drug groups > Antiviral > DG03107  Anti-HIV agent
- Drug classes > Antiviral > DG03107  Anti-HIV agent
- Antimicrobials > Antivirals > Genome replication inhibitor > HIV reverse transcriptase inhibitor
- New drug approvals in Europe [br08329.html] > European public assessment reports (EPAR) authorised medicine

Comment:
- ATC code: J05AR06
- Product: D10851<US>

Cross-references:
- CAS: 731772-50-2
- PubChem: 319902651
